# PI transfer class IIA
Organism: Homo sapiens
Source: UniProt family, subfamily

Members (3):
PITPNM1, PITPNM2, PITPNM3